Apoptosis Triggering, an Important Way for Natural Products From Herbal Medicines to Treat Pancreatic Cancers
Apoptosis Triggering, an Important Way for Natural Products From Herbal Medicines to Treat Pancreatic Cancers. Meiyan Li, et al. Front Pharmacol. 2021;12:796300. PMC8863938, F4

PI3K-Akt mediated apoptotic pathway of pancreatic cancer induced by herbal medicines.

Possible Homo sapiens genes, matched automatically to the figure's text: MTOR, BCL2, BAX
